Reaction class: C1x-C8x:*-*:C2y+N1y-C8y+N5y; N1y-N5y:*-*:C1x+C1y+C2x-C8x+C1y+C8x
KEGG reaction class RC03455 (atom-type changes at the reaction centre, the different atoms and the matched atoms)

Substrate-product pairs:
* NAD+ / 1,2-Dihydro-beta-NAD

Reactions:
* 1,2-Dihydro-beta-NAD + H+ + Oxygen <=> NAD+ + Hydrogen peroxide (R11504)
